Relations of Homo sapiens OR51D1 in Comparative Toxicogenomics Database, through Pathway Commons

OR51D1 is affected by aflatoxin B1 [PMID 27153756]; arsenite(3-) [PMID 23974009]; benzo[a]pyrene [PMID 27901495]; endosulfan [PMID 26615145].